Organism: Tolumonas auensis (strain DSM 9187 / NBRC 110442 / TA 4)

Sub-pathway: GMP from XMP (L-Gln route)
Step 1 of 1: GMP synthase [glutamine-hydrolyzing], gene guaA (Tola_2171), UniProt C4L8C4, EC 6.3.5.2
  XMP + L-glutamine + ATP + H2O = GMP + L-glutamate + AMP + diphosphate + 2 H(+) [RHEA:11680]
  Function: Catalyzes the synthesis of GMP from XMP.
  Evidence for the pathway: by sequence model

Pathway: GMP biosynthesis (purine metabolism) in Tolumonas auensis (strain DSM 9187 / NBRC 110442 / TA 4).
